One subsystem of Dikicioglu2018 - Genome-scale metabolic model of Saccharomyces cerevisiae including comprehensive iron metabolism network (BioModels MODEL1709260000), a genome-scale metabolic model of Saccharomyces cerevisiae S288C: 18 reactions and 15 genes.
The model assigns no subsystems; reactions are grouped by the KEGG pathway of their KEGG reaction, so a group may be only a fragment of its pathway.

1. 5-formethyltetrahydrofolate cyclo-ligase
   5-formyltetrahydrofolic acid + ATP -> 5,10-methenyl-THF + ADP + phosphate  (cytoplasm)
   Genes: FAU1 [YER183C]
   KEGG R02301

2. methenyltetrahydrofolate cyclohydrolase
   5,10-methenyl-THF + H2O <-> 10-formyl-THF + H+  (cytoplasm)
   Genes: ADE3 [YGR204W]
   KEGG R01655

3. formate-tetrahydrofolate ligase
   ATP + formate + THF <-> 10-formyl-THF + ADP + phosphate  (cytoplasm)
   Genes: ADE3 [YGR204W]
   Evidence: PMID 10871621, 1916088, 8852837
   KEGG R00943

4. glycinamide ribotide transformylase
   10-formyl-THF + 5-phospho-ribosyl-glycineamide -> 5'-phosphoribosyl-N-formylglycineamide + H+ + THF  (cytoplasm)
   Genes: ADE8 [YDR408C]
   KEGG R04325

5. glycine hydroxymethyltransferase
   L-serine + THF <-> 5,10-methylenetetrahydrofolate + H2O + L-glycine  (cytoplasm)
   Genes: SHM2 [YLR058C]
   Evidence: PMID 8852837
   KEGG R00945

6. 5,10-methylenetetrahydrofolate reductase (NADPH)
   5,10-methylenetetrahydrofolate + 2 H+ + NADPH -> 5-methyltetrahydrofolate + NADP(+)  (cytoplasm)
   Genes: MET13 [YGL125W] or MET12 [YPL023C]
   Evidence: PMID 21623372
   KEGG R01224

7. methionine synthase
   5-methyltetrahydrofolate + L-homocysteine -> H+ + L-methionine + THF  (cytoplasm)
   Genes: MET6 [YER091C]
   Evidence: PMID 16083849
   KEGG R00946

8. phosphoribosylaminoimidazolecarboxamide formyltransferase
   10-formyl-THF + AICAR <-> phosphoribosyl-formamido-carboxamide + THF  (cytoplasm)
   Genes: ADE16 [YLR028C] or ADE17 [YMR120C]
   KEGG R04560

9. methylenetetrahydrofolate dehydrogenase (NADP)
   5,10-methylenetetrahydrofolate + NADP(+) <-> 5,10-methenyl-THF + NADPH  (cytoplasm)
   Genes: ADE3 [YGR204W]
   KEGG R01220

10. methylenetetrahydrofolate dehydrogenase (NAD)
   5,10-methylenetetrahydrofolate + NAD -> 5,10-methenyl-THF + NADH  (cytoplasm)
   Genes: MTD1 [YKR080W]
   KEGG R01218

11. thymidylate synthase
   5,10-methylenetetrahydrofolate + dUMP -> dihydrofolic acid + dTMP  (cytoplasm)
   Genes: CDC21 [YOR074C]
   KEGG R02101

12. dihydrofolate reductase
   dihydrofolic acid + H+ + NADPH -> NADP(+) + THF  (cytoplasm)
   Genes: DFR1 [YOR236W]
   KEGG R00939

13. dihydrofolate reductase
   dihydrofolic acid + H+ + NADPH -> NADP(+) + THF  (mitochondrion)
   Genes: DFR1 [YOR236W]
   KEGG R00939

14. methylenetetrahydrofolate dehydrogenase (NADP)
   5,10-methylenetetrahydrofolate + NADP(+) <-> 5,10-methenyl-THF + NADPH  (mitochondrion)
   Genes: MIS1 [YBR084W]
   Evidence: PMID 10871621, 1916088, 8852837
   KEGG R01220

15. methenyltetrahydrifikate cyclohydrolase
   5,10-methenyl-THF + H2O <-> 10-formyl-THF + H+  (mitochondrion)
   Genes: MIS1 [YBR084W]
   KEGG R01655

16. formate-tetrahydrofolate ligase
   ATP + formate + THF <-> 10-formyl-THF + ADP + phosphate  (mitochondrion)
   Genes: MIS1 [YBR084W]
   Evidence: PMID 10871621, 1916088, 8852837
   KEGG R00943

17. methionyl-tRNA formyltransferase
   10-formyl-THF + Met-tRNA(Met) -> fMet-tRNA(fMet) + H+ + THF  (mitochondrion)
   Genes: FMT1 [YBL013W]
   KEGG R03940

18. glycine hydroxymethyltransferase
   L-serine + THF <-> 5,10-methylenetetrahydrofolate + H2O + L-glycine  (mitochondrion)
   Genes: SHM1 [YBR263W]
   Evidence: PMID 22672422, 8852837
   KEGG R00945

Genes: MET13, MET12, FAU1, DFR1, ADE3, MIS1, ADE8, SHM2, SHM1, MET6, FMT1, MTD1, ADE16, ADE17, CDC21

Subsystem: One carbon pool by folate